Possible Homo sapiens genes, matched automatically to the figure's text: SRC, GAS6, AXL, CD24, ZMYND8, HIF1A, ARNT, CTNNB1

Caption: The role of HIFs in cancer invasiveness and metastasis. HIF1A regulates the sonic hedgehog signaling pathway to promote the invasive abilities of cancer cells. Under hypoxic conditions, HIF1A upregulates differentiated embryonic chondrocyte gene 2 (DEC2) at the transcriptional level, which in turn promotes HIF1A activation, ultimately contributing to cancer cell metabolic reprogramming, angiogenesis, and invasiveness. HIF2A directly induces transcription of the stem cell factor (SCF) gene via the hypoxia response element in the SCF promoter and upregulates SCF expression, thereby promoting angiogenesis and metastasis. Zinc finger MYND-type containing 8 (ZMYND8) is regarded as a direct target gene of HIF1A and HIF2A. The ZMYND8/HIF axis increases breast tumor angiogenesis and decreases cancer cell death to promote cancer metastasis. Protein kinase growth arrest-specific 6 (GAS6)/AXL is activated by HIF1A and HIF2A. The SRC proto-oncogene nonreceptor tyrosine kinase is a direct target of GAS6/AXL signaling; it activates MET proto-oncogenes, thereby regulating the epithelial-mesenchymal transition (EMT) and tumor metastasis. Overexpression of HIF1A promotes production of CD24, which leads to tumor growth and metastasis, and HIFs regulate EMT to promote cancer metastasis. Hypoxia-induced HIFs promote EMT by enhancing snail, β-catenin, Wnt, and Notch signaling, thereby inducing cancer cell survival, metastasis, and immune escape. EMT promotes expression of PD-L1, facilitating tumor cells escape and recognition and attack by immune cells
Paper: Hypoxia-inducible factors: master regulators of hypoxic tumor immune escape. Qinghua Wu, et al. J Hematol Oncol. 2022;15:77. PMC9166526, F5
Pathway figure: Hypoxia-inducible factors: master regulators of hypoxic tumor immune escape
